# DVU2802 regulon

Organism: Desulfomicrobium baculatum DSM 4028
Source: RegPrecise 3
Regulator type: Transcription factor
Size: 5 genes in 1 operons
Method: comparative genomics reconstruction; positions are relative to the first gene's start codon

Regulated operons:
Operon Dbac_3146-Dbac_3147-Dbac_3148-Dbac_3149-Dbac_3150
  Site: TTTTGGTTCTACCAAAA at -140 (score 5.1)
  Dbac_3146: Transcriptional regulator, GntR family
  Dbac_3147: hypothetical protein
  Dbac_3148: membrane protein, putative
  Dbac_3149: Metal-dependent hydrolases of the beta-lactamase superfamily II
  Dbac_3150: cobalamin synthesis protein/P47K family

Regulator family: GntR/Others
Regulator locus tag: Dbac_3146
Regulog: DVU2802 - Desulfovibrionales
